An enzyme

[Reaction]
D-xylonate = 2-dehydro-3-deoxy-D-arabinonate + H2O

[Reactions in KEGG]
D-Xylonate <=> 2-Dehydro-3-deoxy-D-xylonate + H2O (R02429)

[Substrates]
D-xylonate

[Products]
2-dehydro-3-deoxy-D-arabinonate; H2O

[Pathways]
Pentose and glucuronate interconversions (map00040)
Metabolic pathways (map01100)

Name of this enzyme: xylonate dehydratase
EC 4.2.1.82
Class: Lyases > Carbon-oxygen lyases > Hydro-lyases
Systematic name: D-xylonate hydro-lyase (2-dehydro-3-deoxy-D-arabinonate-forming)
Also called: D-xylo-aldonate dehydratase; D-xylonate dehydratase; D-xylonate hydro-lyase

[Orthologs]
xylonate dehydratase (xylD, K22186)
D-xylonate dehydratase (xad, K14275)
xylonate dehydratase (yjhG, yagF, K22396): E. coli yagF, yjhG

[History]
EC 4.2.1.82 created 1986

[References]
Dahms AS and Donald A. D-xylo-Aldonate dehydratase. Methods Enzymol 90 Pt E:302-5 (1982) PMID:7154961
Donald A et al. D-Galactonate dehydrase. Purification and properties. J Biol Chem 254:2132-7 (1979) PMID:422572
